Organism: Homo sapiens

Regulation collected from pathway and interaction resources:
1. MAP3K1 (Mitogen-activated protein kinase kinase kinase 1) acts on [this gene product] [PhosphoPoint, SPIKE; PMID 14743216, 17145710]
2. MAP3K3 (Mitogen-activated protein kinase kinase kinase 3) acts on [this gene product] [PhosphoPoint, SPIKE; PMID 14743216, 17145710]
3. hsa-miR-429 targets the mRNA of [this gene product] [miRTarBase; PMID 33283947]
4. hsa-miR-770-5p targets the mRNA of [this gene product] [miRTarBase; PMID 33986829]
5. Binding partners, no direction known: [this gene product] [HINT, HPRD; PMID 15603737, 20223214]; HSPA4 [HINT, SPIKE; PMID 15603737, 21358815]; KASH5 [HuRI, IntAct; PMID 25416956, 32296183]; LRRK1 [HINT, IntAct, Lit-BM-17; PMID 24510904, 29513927, 24947832]; LRRK2 [HINT, IntAct, Lit-BM-17; PMID 19001729, 24510904, 24947832]; MAD1L1 [HINT, HuRI, IntAct; PMID 33961781, 25416956, 32296183]; THAP1 [HuRI, IntAct; PMID 25416956, 31515488, 32296183]; TRIM27 [HuRI, IntAct; PMID 25416956, 32296183]

Intercellular roles and location: intracellular

Target: BAG5
Identifier: Q9UL15
Protein name: BAG family molecular chaperone regulator 5